NS-3728
Mus musculus, Comparative Toxicogenomics Database, MeSH C517730

Interactions in context:
- NS-3728 inhibits the reaction [IFNG protein results in increased expression of NOS2 mRNA] (PMID 19446535)
- NS-3728 inhibits the reaction [IFNG protein results in increased metabolism of Nitric Oxide] (PMID 19446535)
